PLTP
Organism: Homo sapiens
Protein name: Phospholipid transfer protein

Receptors in cell-cell communication lists:
ABCA1 (Phospholipid-transporting ATPase ABCA1): listed by CellTalkDB, Cellinker (via LIANA), ConnectomeDB2025, EMBRACE (via LIANA), ICELLNET v2, LIANA consensus, LRdb, NicheNet v2, OmniPath ligrecextra, Ramilowski 2015, connectomeDB2020, iTALK; secreted ligand; literature supported; PMID 14559902
APOA1 (Apolipoprotein A-I): listed by NicheNet v2